Pathway figure: Application of FOCAL to couple SSALx with biomass production
Paper: FOCAL: an experimental design tool for systematizing metabolic discoveries and model development. Christopher J Tervo, et al. Genome Biol. 2012;13(12):R116-R116. PMC4056367, F4

Caption: Application of FOCAL to couple SSALx with biomass production. (a) The putrescine degradation pathway. FOCAL predicts that the NAD-dependent succinic semialdehyde dehydrogenase (SSALx) reaction is coupled with biomass by removing gabD (whose gene product catalyzes SSALy) and growing the mutant in minimal media with putrescine and NH4+. (b) The feasible region for the ΔgabD mutant under this condition excludes points that lie on the x-axis with the exception of the origin (right), while the wild-type can grow on glucose without flux through SSALx (left). Metabolite abbreviations not reported in the text: α-kg, α-ketoglutarate; glu-L, L-glutamate.
